Deoxycytidine
Mus musculus, Comparative Toxicogenomics Database, MeSH D003841

Effects on cell and tissue processes:
- Deoxycytidine inhibits the reaction [Cytarabine results in increased apoptotic DNA fragmentation], in Thymocytes, Cells, Cultured (PMID 1282508, 7686540)
- Deoxycytidine inhibits the reaction [Fluorouracil results in decreased cell cycle], in Blood Cells, Cell Line, Tumor (PMID 9299594)
- Deoxycytidine inhibits the reaction [Fluorouracil results in decreased cell population proliferation], in Blood Cells, Cell Line, Tumor (PMID 9299594)
- [furan affects deoxycytidine metabolic process] which results in decreased abundance of Deoxycytidine, in Liver (PMID 34450210)
- rhodioloside inhibits the reaction [[furan affects deoxycytidine metabolic process] which results in decreased abundance of Deoxycytidine], in Liver (PMID 34450210)
- [[Air Pollutants results in increased abundance of Particulate Matter] which affects pyrimidine nucleoside metabolic process] which affects the abundance of Deoxycytidine, in Plasma (PMID 39002939)
